Curated chemical-gene interactions, Comparative Toxicogenomics Database
Organism: Mus musculus

Interactions in context:
- the compound binds to and results in decreased activity of LTB4R protein (PMID 7812673)
- the compound inhibits the reaction [Tetradecanoylphorbol Acetate results in increased activity of MPO protein] (PMID 7812673)

Compound: 7-(3-(2-(cyclopropylmethyl)-3-methoxy-4-((methylamino)carbonyl)phenoxy)propoxy)-3,4-dihydro-8-propyl-2H-1-benzopyran-2-propanoic acid (MeSH C082206)
